Organism: Homo sapiens

Complexes listed under this subunit:
1. [this subunit] x2 [PDB; PDB:5mhl, PDB:1ex0, PDB:5mhn, PDB:1ggu, PDB:1fie, PDB:1f13, PDB:4kty, PDB:5mho]
2. Coagulation factor XIIIa complex: [this subunit] x2, F13B x2 [ComplexPortal, PDB; PMID 27363989, 14755292, 12524220; PDB:8cmu, PDB:8cmt]

Subunit: F13A1